EC 2.4.1.49: cellodextrin phosphorylase

Reaction catalysed:
- [(1->4)-beta-D-glucosyl](n) + phosphate = [(1->4)-beta-D-glucosyl](n-1) + alpha-D-glucose 1-phosphate
Class: Transferases (EC 2.-.-.-) > Glycosyltransferases (EC 2.4.-.-) > Hexosyltransferases (EC 2.4.1.-)
Rhea reactions: [(1->4)-beta-D-glucosyl](n) + phosphate = [(1->4)-beta-D-glucosyl](n-1) + alpha-D-glucose 1-phosphate (RHEA:23024)
Pathways recorded on its proteins:
- Glycan metabolism; cellulose degradation (2)

Swiss-Prot proteins (2 in 2 organisms):
- Acetivibrio thermocellus (Hungateiclostridium thermocellum) (Clostridium thermocellum): cdp (Q93HT8)
- Thermoclostridium stercorarium (Clostridium stercorarium): cepB (P77846)
